Enzyme: glucuronokinase
EC 2.7.1.43
Class: Transferases > Transferring phosphorus-containing groups > Phosphotransferases with an alcohol group as acceptor
Systematic name: ATP:D-glucuronate 1-phosphotransferase
Also called: glucuronokinase (phosphorylating); glucurono-glucuronokinase

Reaction
  ATP + D-glucuronate = ADP + 1-phospho-alpha-D-glucuronate

Reactions in KEGG
  ATP + D-Glucuronate <=> ADP + D-Glucuronate 1-phosphate (R01476)

Substrates
  ATP; D-glucuronate

Products
  ADP; 1-phospho-alpha-D-glucuronate

Pathways
  Pentose and glucuronate interconversions (map00040)
  Ascorbate and aldarate metabolism (map00053)
  Amino sugar and nucleotide sugar metabolism (map00520)
  Metabolic pathways (map01100)

Orthologs
  glucuronokinase (GLCAK, K16190): Arabidopsis GLCAK, AT5G14470

History
  EC 2.7.1.43 created 1965

References
  NEUFELD EF et al. Enzymic phosphorylation of D-glucuronic acid by extracts from seedlings of Phaseolus aureus. Arch Biochem Biophys 83:96-100 (1959) PMID:13661996
